MNXR186481: reaction in the MetaNetX namespace

Reaction: (13S)-hydroperoxy-(9Z,11E,15Z)-octadecatrienoate (MNXM732341) = (omega5Z)-etherolenate (MNXM819041) + H2O (WATER)
Mass and charge balanced.
EC numbers: 4.2.1.M20

The same reaction in each source database:
- MetaCyc RXN-19663: 13(S)-HpOTre => (omega5Z)-etherolenate + H2O
- ModelSEED rxn45751: 13(S)-HPOT = H2O + (9Z,11E)-12-[(1'Z,3'Z)-hexadienyloxy]-9,11-dodecadienoate
